hypothetical protein (PA0310)

Organism: Pseudomonas aeruginosa PAO1
Location: Cytoplasmic
General function: oxidation-reduction process
Specific function: oxidoreductase activity, oxidoreductase activity, acting on paired donors, with incorporation or reduction of molecular oxygen, 2-oxoglutarate as one donor, and incorporation of one atom each of oxygen into both donors, iron ion binding, oxidoreductase activity, acting on paired donors, with incorporation or reduction of molecular oxygen, L-ascorbic acid binding

Gene Ontology:
Function: oxidoreductase activity; oxidoreductase activity, acting on paired donors, with incorporation or reduction of molecular oxygen, 2-oxoglutarate as one donor, and incorporation of one atom each of oxygen into both donors; iron ion binding; oxidoreductase activity, acting on paired donors, with incorporation or reduction of molecular oxygen; L-ascorbic acid binding
Process: oxidation-reduction process